Interaction of drug and signaling pathway in relevance to depression[].Sex steroid hormones serve as an example
Mechanisms of extracellular signal-regulated kinase/cAMP response element-binding protein/brain-derived neurotrophic factor signal transduction pathway in depressive disorder. Hongyan Wang, et al. Neural Regen Res. 2013 Mar 25;8(9):843-852. PMC4146087, F2

Interaction of drug and signaling pathway in relevance to depression[].Sex steroid hormones serve as an example. ER: Estrogen receptor; IP3: inositol-trisphosphate; DAG: diacyl glycerol; PKC: protein kinase C; MEK: mitogen-activated protein kinase/extracellular-signal-regulated kinase kinase; RSK: ribosomal S6 kinase; GAB1: Grb2-associated binder-1; CaMKK: Ca2+/calmodulin dependent protein kinase kinase; CaMKIV: Ca2+/calmodulin dependent protein kinase type IV; PI3-K: phosphatidylinositol 3-kinase; PLC: phospholipase C; BDNF: brain-derived neurotrophic factor.

Text mining of the figure suggests these Homo sapiens genes: BDNF, TRB, GAB1
Text mining of the figure suggests these Mus musculus genes: Bdnf, ras, Gab1
